SH3BP2 (Homo sapiens): relations recorded in Comparative Toxicogenomics Database
Pathway Commons computed the links between genes from records about chemicals. Many just mean that two genes share a chemical or a treatment in the cited papers.

SH3BP2 has its expression controlled by NOG [PMID 27188386].
SH3BP2 is affected by 17beta-estradiol [PMID 23019147]; FR900359 [PMID 37730182]; Lactic Acid [PMID 30851411]; Mercury [PMID 19937285]; N(alpha)-methyl-L-tryptophan [PMID 31054353]; acrolein [PMID 32845096]; acrylamide [PMID 32763439]; aflatoxin B1 [PMID 30157460]; all-trans-retinoic acid [PMID 23724009, 33167477]; benzene-1,2,4-triol [PMID 17572062]; benzo[a]pyrene [PMID 27901495, 32234424]; bisphenol A [PMID 22576693, 31601247]; butanal [PMID 26079696]; cisplatin [PMID 27392435]; copper(II) sulfate [PMID 19549813]; cyclosporin A [PMID 25562108]; dicrotophos [PMID 28302478]; dorsomorphin [PMID 27188386]; doxorubicin [PMID 29803840]; hydroquinone [PMID 31256213]; lead(0) [PMID 19921347]; leflunomide [PMID 28988120]; ozone [PMID 32845096, 35430440]; paclitaxel [PMID 15907983]; paracetamol [PMID 29067470].
SH3BP2 is affected by perfluorononanoic acid [PMID 32588087]; perfluorooctanoic acid [PMID 36326898]; prothioconazole [PMID 35048155]; quercetin [PMID 15309432]; silicon dioxide [PMID 25351596]; urethane [PMID 28818685]; valproic acid [PMID 23179753, 25979313, 26272509, 27188386, 28001369].